Proteoglycans
Mus musculus, Comparative Toxicogenomics Database, MeSH D011509

Proteoglycans affects the secretion of protein:
- Mmp9, Plau (PMID 14511379)

Interactions in context:
- IGF1 protein results in increased metabolism of Proteoglycans (PMID 16646036)
- IL1A protein inhibits the reaction [IGF1 protein results in increased metabolism of Proteoglycans] (PMID 16646036)
- NOS2 protein affects the reaction [Zymosan inhibits the reaction [IGF1 protein results in increased metabolism of Proteoglycans]] (PMID 16646036)
- Zymosan inhibits the reaction [IGF1 protein results in increased metabolism of Proteoglycans] (PMID 16646036)
- SOD2 protein results in increased abundance of Proteoglycans (PMID 26108578)

Effects on cell and tissue processes:
- MLKL protein affects the reaction [[T-2 Toxin affects proteoglycan biosynthetic process] which results in decreased abundance of Proteoglycans], in Cartilage, Articular (PMID 39966150)
- [T-2 Toxin affects proteoglycan biosynthetic process] which results in decreased abundance of Proteoglycans, in Cartilage, Articular (PMID 39966150)
- [Ethylnitrosourea affects proteoglycan metabolic process] which results in decreased abundance of Proteoglycans, in Femur, Bone Marrow (PMID 32902906)
